Pathway figure: Summary & conceptualized pathway
Paper: JAGGED1 Stimulates Cranial Neural Crest Cell Osteoblast Commitment Pathways and Bone Regeneration Independent of Canonical NOTCH Signaling. Archana Kamalakar, et al. Bone. ;143:115657-115657. PMC9035226, F6
Candidate Homo sapiens genes, from OCR of the figure and alias matching: JAK2, ID1, RHOU, CXCL1, CCND1, CDK1, RUNX2, SMURF1

Caption: Cranial neural crest cells treated with JAG1-dynabeads with or without DAPT, a NOTCH canonical pathway inhibitor, showed activation of the JAK2-STAT5 pathway. Red and Green solid arrows indicate non-canonical and canonical NOTCH targets of JAG1, respectively, downstream of JAK2-STAT5 (Prl2c2, Id1, Rhou). Light green arrows indicate non-canonical NOTCH targets and yellow arrows indicate canonical NOTCH targets. Dotted arrows indicate targets that may or may not be activated by STAT5. Navy blue arrows indicate targets that can induce phosphorylation of STAT5. Pathways activated non-canonically downstream of JAG1 revealed by pathway analyses are indicated by light blue arrows. Greater the arrow thickness higher the gene expression levels. All these events lead to JAG1-induced CNC cell osteoblast commitment and thereafter bone formation by intramembranous ossification.
